Class: protein

Ligands:
Approved drug: datopotamab deruxtecan (antibody, binding; human; PMID 38560142)
Approved drug: sacituzumab govitecan (antibody, binding; pKd 9.5; human; PMID 36620535)
Approved drug: sacituzumab tirumotecan (antibody, binding; pKd 9.5; human; PMID 36620535)
hIMB1636-MMAE (antibody, binding; pKd 9.1; human; PMID 37883180)

Target: tumor associated calcium signal transducer 2
Family: Tumour-associated antigens
Genes: human TACSTD2; mouse Tacstd2; rat Tacstd2